perhydroxyl radical
Bos taurus, Comparative Toxicogenomics Database, MeSH C049375

Perhydroxyl radical results in decreased activity of protein:
- ALPI (PMID 17705259)

Interactions in context:
- 6-hydroxy-2,5,7,8-tetramethylchroman-2-carboxylic acid inhibits the reaction [perhydroxyl radical results in decreased activity of ALPI protein] (PMID 17705259)
- Ascorbic Acid inhibits the reaction [perhydroxyl radical results in decreased activity of ALPI protein] (PMID 17705259)
- caffeic acid inhibits the reaction [perhydroxyl radical results in decreased activity of ALPI protein] (PMID 17705259)
- Chlorogenic Acid inhibits the reaction [perhydroxyl radical results in decreased activity of ALPI protein] (PMID 17705259)
- entacapone inhibits the reaction [perhydroxyl radical results in decreased activity of ALPI protein] (PMID 17705259)
- mangiferin inhibits the reaction [perhydroxyl radical results in decreased activity of ALPI protein] (PMID 17705259)
- Melatonin inhibits the reaction [perhydroxyl radical results in decreased activity of ALPI protein] (PMID 17705259)
- nitecapone inhibits the reaction [perhydroxyl radical results in decreased activity of ALPI protein] (PMID 17705259)
- Quercetin inhibits the reaction [perhydroxyl radical results in decreased activity of ALPI protein] (PMID 17705259)
- Resveratrol inhibits the reaction [perhydroxyl radical results in decreased activity of ALPI protein] (PMID 17705259)
- Tolcapone inhibits the reaction [perhydroxyl radical results in decreased activity of ALPI protein] (PMID 17705259)
